SynGO synapse annotation of Clta
GO-CAM causal activity model. Organism: Rattus norvegicus.
Rationale: Confocal, STED (Figure 1) and STORM (Figure 3) microscopy showed GFP-CLCa (clathrin light-chain-A, CLTA) and Homer1 are adjacently localized at dendritic spines. Taken together, results showed CLCa is localized at the postsynaptic endocytic zone (Figure 7).. Experimental description: M&M: "Hippocampal cultures were prepared from brain of embryonic day 18 (E18) Wistar rats (both genders) as described before (Scheefhals et al., 2019)" "GFP-CLCa knock-in construct (Willems et al., 2020)." PMID:32275651

Annotated activities:
1. activity of Clta [PMID 35072626]
   occurs in: postsynaptic endocytic zone [PMID 35072626]

Gene products: Clta